MNXR172115: protein-serine/threonine phosphatase

Reaction: tau-Protein (MNXM1100289) + phosphate (MNXM9) = O-Phospho-tau-protein (MNXM1100290) + H2O (WATER)
Not balanced or not checked.
Compounds:
- tau-Protein (MNXM1100289; sabiorkM:5855)
- phosphate (MNXM9; chebi:43474), HO4P, charge -2, SMILES [H]OP(=O)([O-])[O-]
- O-Phospho-tau-protein (MNXM1100290; sabiorkM:6470)
- H2O (WATER; mnx:WATER), H2O, charge 0, SMILES [H]O[H]
EC numbers: 3.1.3.16 (protein-serine/threonine phosphatase)

The same reaction in each source database:
- SABIO-RK 14219: H2O + O-Phospho-tau-protein = Phosphate + tau-Protein
